Regulator: FOXL1 (forkhead box L1)
Species: Homo sapiens
Database: CollecTRI2
Regulator class: DNA-binding transcription factor
Content: signed links from curated resources and from text mining of abstracts (ExTRI2); counts in brackets are statements of an increase or a decrease

Activated targets (12):
- ATP4B (ATPase H+/K+ transporting subunit beta): ExTRI2 (2 up, 0 down); PMID 15240114
- BMP2 (bone morphogenetic protein 2): ExTRI2; PMID 9203584
- BMP4 (bone morphogenetic protein 4): ExTRI2, TRRUST (5 up, 0 down); PMID 17873379, 17089004, 19860666, 9203584
- CDH1 (cadherin 1): ExTRI2; PMID 25010679
- CDKN1A (cyclin dependent kinase inhibitor 1A): ExTRI2; PMID 26062977
- DCTN6 (dynactin subunit 6): ExTRI2; PMID 26062977
- JAG2 (jagged canonical Notch ligand 2): ExTRI2; PMID 19860666
- MIR188 (microRNA 188): ExTRI2; PMID 33228829
- TNFSF10 (TNF superfamily member 10): ExTRI2 (4 up, 0 down); PMID 23801748, 26820810
- WNT3A (Wnt family member 3A): ExTRI2; PMID 19841618
- WNT5A (Wnt family member 5A): ExTRI2; PMID 19424602
- WNT7B (Wnt family member 7B): ExTRI2; PMID 19841618

Repressed targets (7):
- CCND1 (cyclin D1): ExTRI2 (1 up, 1 down); PMID 27938507, 19841618
- CTNNB1 (catenin beta 1): ExTRI2; PMID 27938507
- EPHB2 (EPH receptor B2): ExTRI2; PMID 16469829
- EPHB3 (EPH receptor B3): ExTRI2; PMID 16469829
- MYC (MYC proto-oncogene, bHLH transcription factor): ExTRI2 (0 up, 2 down); PMID 27938507, 26820810
- SLC5A1 (solute carrier family 5 member 1): ExTRI2 (1 up, 1 down); PMID 15155178
- ZEB1 (zinc finger E-box binding homeobox 1): ExTRI2 (0 up, 2 down); PMID 25010679, 23801748

Targets with no sign in the literature, given a positive sign by the database's default rules (11):
- FOXA1 (forkhead box A1): ExTRI2; PMID 25071007
- GREM1 (gremlin 1, DAN family BMP antagonist): ExTRI2; PMID 33197448
- IL34 (interleukin 34): ExTRI2; PMID 25395235
- IRX1 (iroquois homeobox 1): ExTRI2; PMID 25982683
- ISLR (immunoglobulin superfamily containing leucine rich repeat): ExTRI2; PMID 33197448
- MSX1 (msh homeobox 1): ExTRI2; PMID 25982683
- PDGFRA (platelet derived growth factor receptor alpha): ExTRI2; PMID 32946266
- PPARA (peroxisome proliferator activated receptor alpha): ExTRI2; PMID 25980933
- PROM1 (prominin 1): ExTRI2; PMID 21632825
- SOX1 (SRY-box transcription factor 1): ExTRI2; PMID 25982683
- YAP1 (Yes1 associated transcriptional regulator): ExTRI2; PMID 32946266
